Organism: Homo sapiens

Causal relations, from stimulus to outcome:
1. α-D-glucose (small molecule) [extracellular] up-regulates Glycolysis (phenotype).
  Evidence (PMID 23680095; Homo sapiens): Glycolysis is a cytoplasmic non-oxidative reaction for glucose degradation that is composed of 9 pro cesses. A non-specific HK enzyme by using ATP phosphorylates glucose following entrance to the cell and converts it to G6P.
2. beta-D-galactose (small molecule) up-regulates the activity of alpha-D-galactose (small molecule) as its precursor.
  Evidence (PMID 12753898; Homo sapiens): Aldose 1-epimerase or mutarotase (EC 5.1.3.3) is a key enzyme of carbohydrate metabolism catalysing the interconversion of the alpha- and beta-anomers of hexose sugars such as glucose and galactose.
3. GALT (Galactose-1-phosphate uridylyltransferase) up-regulates the quantity of alpha-D-glucose 1-phosphate(2-) (small molecule) by chemical modification.
  Evidence (PMID 2011574; Homo sapiens): Cytosolic galactose-1-phosphate uridylyltransferase (GALT) catalyzes the reaction of alpha-D-galactose 1-phosphate and UDP glucose to form D-glucose 1-phosphate and UDP galactose
4. GALT up-regulates the quantity of UDP-alpha-D-galactose(2-) (small molecule) by chemical modification.
  Evidence (PMID 2011574; Homo sapiens): Cytosolic galactose-1-phosphate uridylyltransferase (GALT) catalyzes the reaction of alpha-D-galactose 1-phosphate and UDP glucose to form D-glucose 1-phosphate and UDP galactose
5. AKR1B1 (Aldo-keto reductase family 1 member B1) up-regulates the quantity of NADP(3-) (small molecule) by chemical modification.
  Evidence (PMID 7851421; Homo sapiens): Based on studies in mouse, ADKR1B1 catalyzes the conversion of alpha-D-galactose (a-Gal) to galactitol
6. AKR1B1 down-regulates the quantity of NADPH(4-) (small molecule) by chemical modification.
  Evidence (PMID 7851421; Homo sapiens): Based on studies in mouse, ADKR1B1 catalyzes the conversion of alpha-D-galactose (a-Gal) to galactitol
7. AKR1B1 up-regulates the quantity of galactitol (small molecule) by chemical modification.
  Evidence (PMID 7851421; Homo sapiens): Based on studies in mouse, ADKR1B1 catalyzes the conversion of alpha-D-galactose (a-Gal) to galactitol
8. PGM1 (Phosphoglucomutase-1) up-regulates the quantity of alpha-D-glucose 6-phosphate(2-) (small molecule) by chemical modification.
  Evidence (PMID 32898648; Homo sapiens): Human PGM1 deficiency is an inborn error of metabolism (OMIM: 614921), affecting cellular glucose homeostasis, the storage of glucose as glycogen, and the N-glycosylation of proteins. Like other PGM enzymes, the human protein catalyzes the Mg2+-dependent interconversion of glucose 1-phosphate (G1P) and glucose 6-phosphate (G6P).
9. GALK1 (Galactokinase) up-regulates the quantity of alpha-D-galactose 1-phosphate (small molecule) by chemical modification.
  Evidence (PMID 12694189; Homo sapiens): Galactokinase (EC 2.7.1.6) catalyzes the first committed step in the catabolism of galactose. The sugar is phosphorylated at position 1 at the expense of ATP.
10. GALE (UDP-glucose 4-epimerase) up-regulates the quantity of UDP-alpha-D-glucose(2-) (chemical) by chemical modification.
  Evidence (PMID 15175331; Homo sapiens): UDP-galactose 4'-epimerase (GALE) interconverts UDP-galactose and UDP-glucose in the final step of the Leloir pathway.
11. GALM (Galactose mutarotase) up-regulates the quantity of alpha-D-galactose (small molecule) by chemical modification.
  Evidence (PMID 12753898; Homo sapiens): Aldose 1-epimerase or mutarotase (EC 5.1.3.3) is a key enzyme of carbohydrate metabolism catalysing the interconversion of the alpha- and beta-anomers of hexose sugars such as glucose and galactose.
12. alpha-D-galactose 1-phosphate (small molecule) up-regulates the activity of UDP-alpha-D-galactose(2-) (small molecule) as its precursor.
  Evidence (PMID 2011574; Homo sapiens): Cytosolic galactose-1-phosphate uridylyltransferase (GALT) catalyzes the reaction of alpha-D-galactose 1-phosphate and UDP glucose to form D-glucose 1-phosphate and UDP galactose
13. alpha-D-galactose (small molecule) up-regulates the activity of galactitol (small molecule) as its precursor.
  Evidence (PMID 7851421; Homo sapiens): Based on studies in mouse, ADKR1B1 catalyzes the conversion of alpha-D-galactose (a-Gal) to galactitol
14. alpha-D-galactose (small molecule) up-regulates the activity of alpha-D-galactose 1-phosphate (small molecule) as its precursor.
  Evidence (PMID 12694189; Homo sapiens): Galactokinase (EC 2.7.1.6) catalyzes the first committed step in the catabolism of galactose. The sugar is phosphorylated at position 1 at the expense of ATP.
15. alpha-D-glucose 6-phosphate(2-) (small molecule) up-regulates the quantity of α-D-glucose (small molecule) [extracellular] as its precursor.
  Evidence (PMID 12093795; Homo sapiens): Glucose-6-phosphatase (G6Pase), a key enzyme in glucose homeostasis, is anchored to the endoplasmic reticulum by nine transmembrane helices. The amino acids comprising the catalytic center of G6Pase include Lys(76), Arg(83), His(119), Arg(170), and His(176). During catalysis, a His residue in G6Pase becomes phosphorylated generating an enzyme-phosphate intermediate. Glucose-6-phosphatase (G6Pase,1 EC 3.1.3.9), a key enzyme in glucose homeostasis, catalyzes the hydrolysis of glucose 6-phosphate (G6P) to glucose and phosphate, the terminal steps in gluconeogenesis and glycogenolysis
16. alpha-D-glucose 1-phosphate(2-) (small molecule) up-regulates the quantity of alpha-D-glucose 6-phosphate(2-) (small molecule) as its precursor.
  Evidence (PMID 32898648; Homo sapiens): Human PGM1 deficiency is an inborn error of metabolism (OMIM: 614921), affecting cellular glucose homeostasis, the storage of glucose as glycogen, and the N-glycosylation of proteins. Like other PGM enzymes, the human protein catalyzes the Mg2+-dependent interconversion of glucose 1-phosphate (G1P) and glucose 6-phosphate (G6P).
17. UDP-alpha-D-glucose(2-) (chemical) up-regulates the activity of alpha-D-glucose 1-phosphate(2-) (small molecule) as its precursor.
  Evidence (PMID 2011574; Homo sapiens): Cytosolic galactose-1-phosphate uridylyltransferase (GALT) catalyzes the reaction of alpha-D-galactose 1-phosphate and UDP glucose to form D-glucose 1-phosphate and UDP galactose
18. UDP-alpha-D-galactose(2-) (small molecule) up-regulates the activity of UDP-alpha-D-glucose(2-) (chemical) as its precursor.
  Evidence (PMID 15175331; Homo sapiens): UDP-galactose 4'-epimerase (GALE) interconverts UDP-galactose and UDP-glucose in the final step of the Leloir pathway.

Genes: AKR1B1, GALE, GALK1, GALM, GALT, PGM1

Pathway: Galactose metabolism
SIGNOR pathway: SIGNOR-GM

Galactose metabolism mainly occurs in the liver, where galactose is first phosphorylated by galactokinase to form galactose-1-phosphate. Galactose-1-phosphate then reacts with UDP-glucose through the action of galactose-1-phosphate uridylyltransferase (GALT) to produce UDP-galactose and glucose-1-phosphate. UDP-galactose is subsequently converted into UDP-glucose by UDP-galactose 4-epimerase, allowing the cycle to continue. Glucose-1-phosphate is then converted into glucose-6-phosphate, which can enter glycolysis or be used for glycogen synthesis. In this way, galactose is efficiently converted into glucose derivatives that can be used for energy production or storage according to the body's metabolic needs.